IL1R1 (interleukin 1 receptor, type I)
Signalling relations curated in SPIKE. Organism: Homo sapiens.

Member of: IL-1R1/MYD88/Traf6 (complex); ILIR1/IL1RAP (complex)
Upstream: IL1A activates (+) IL1R1 by physical interaction [Bujak 2009, PMID 19479203]
Downstream: IL1R1 activates (+) IRAKs by physical interaction [Wu 2003, PMID 14579250]
Interacts with: TRAF6 (Y2H) [PMID 16286467, 17145710]; TOLLIP [PMID 10854325]; IL1A [PMID 7692435]; IRAK2 [PMID 10854325]; IRAK1 [PMID 16024789]; IL1RN (Y2H) [PMID 7589429, 9062194, 17145710]; TICAM2 (Y2H) [PMID 12721283, 17145710]; MAP3K14 (Y2H) [PMID 17145710]; IL1B (Y2H) [PMID 9062193, 17145710]